A drug group

## Class
  Antibacterial
  DG01966  Antitubercular
  DG01598  Rifamycin antibiotic

The drug group described above: Rifamycin
KEGG drug group DG00640

## Members
  D02549  Rifamycin (USAN/INN)
  D08480  Rifamycin sodium (USAN)

## Comment
  ATC code: A07AA13 D06AX15 J04AB03 S01AA16 S02AA12
